L-isoleucine biosynthesis in Buchnera aphidicola subsp. Acyrthosiphon pisum (strain Tuc7)

Class: Amino-acid biosynthesis

Sub-pathway: L-isoleucine from 2-oxobutanoate
Step 2 of 4: Ketol-acid reductoisomerase (NADP(+)), gene ilvC (BUAPTUC7_592), UniProt B8D8B4, EC 1.1.1.86
  (2R)-2,3-dihydroxy-3-methylbutanoate + NADP(+) = (2S)-2-acetolactate + NADPH + H(+) [RHEA:22068]
  (2R,3R)-2,3-dihydroxy-3-methylpentanoate + NADP(+) = (S)-2-ethyl-2-hydroxy-3-oxobutanoate + NADPH + H(+) [RHEA:13493]
  Cofactors: Mg(2+)
  Function: Involved in the biosynthesis of branched-chain amino acids (BCAA). Catalyzes an alkyl-migration followed by a ketol-acid reduction of (S)-2-acetolactate (S2AL) to yield (R)-2,3-dihydroxy-isovalerate. In the isomerase reaction, S2AL is rearranged via a Mg-dependent methyl migration to produce 3-hydroxy-3-methyl-2-ketobutyrate (HMKB). In the reductase reaction, this 2-ketoacid undergoes a metal-dependent reduction by NADPH to yield (R)-2,3-dihydroxy-isovalerate.
  Evidence for the pathway: by sequence model
Step 3 of 4: Dihydroxy-acid dehydratase, gene ilvD (BUAPTUC7_593), UniProt B8D8B5, EC 4.2.1.9
  (2R)-2,3-dihydroxy-3-methylbutanoate => 3-methyl-2-oxobutanoate + H2O [RHEA:24809]
  (2R,3R)-2,3-dihydroxy-3-methylpentanoate => (S)-3-methyl-2-oxopentanoate + H2O [RHEA:27694]
  Cofactors: [2Fe-2S] cluster, Mg(2+)
  Function: Functions in the biosynthesis of branched-chain amino acids. Catalyzes the dehydration of (2R,3R)-2,3-dihydroxy-3-methylpentanoate (2,3-dihydroxy-3-methylvalerate) into 2-oxo-3-methylpentanoate (2-oxo-3-methylvalerate) and of (2R)-2,3-dihydroxy-3-methylbutanoate (2,3-dihydroxyisovalerate) into 2-oxo-3-methylbutanoate (2-oxoisovalerate), the penultimate precursor to L-isoleucine and L-valine, respectively.
  Evidence for the pathway: by sequence model
